Curated chemical-gene interactions, Comparative Toxicogenomics Database (part 1 of 72)
Organism: Homo sapiens

The compound results in decreased expression of mRNA:
- ABCA8, ACYP1, ADAT3, ADI1, AGAP12P, AGPAT4-IT1, AIFM3, AKR1B10, AKR1E2, AMOT, ANKRD23, ANKRD33B, ANKRD50, AOC3, APCDD1L, APOLD1, APOO, ARHGEF6, ARIH2OS, ARMC3, ARRDC1-AS1, ATAD3C, ATP6AP1-DT, BANK1, BARX2, BCL6, BCO2, BHLHA15, BICDL2, BMAL2, BMPR2, BNIP3, BNIP3L, BOC, C10orf143, C15orf61, C16orf86, C19orf33, C1orf56, C1QL1, C1QTNF2, C2CD4D-AS1, C7orf57, CAMK1D, CATSPERB, CCAT1, CCDC102A, CCDC78, CCDC88B, CDK20, CDK6, CDKL4, CEBPA-DT, CELF2, CGNL1, CHAC1, CHRFAM7A, CHRM3, CHRNA10, CHST12, CHST7, CIRBP-AS1, CLTA, COL8A2, CORO7, COX5A, COX6A1, CPNE5, CRIM1, CTNNAL1, CTSF, CXCL3, CYFIP2, CYTOR, D2HGDH, DCUN1D3, DDAH1, DLX3, DOC2A, DOK3, DPP4, DUOXA1, DUSP28, DUSP8, EDEM1, ELAPOR1, ELAVL2, ENO2, ENPP1, EPB41L4A, EPB41L4A-AS1, EPB41L4B, EPHB3, EPS8L1, ERCC6, ERI3-IT1, ETFBKMT, EVA1B, F12, FAM124A, FAM13A-AS1, FAM201A, FAM222A, FAM43A, TENT5C, DIPK1B, FAM86B3P, FAU, FGF1, FGF5, FHIP1A, FILIP1L, FJX1, FRK, FXN, GABRR2, GAN, GARIN1A, GBGT1, GDF15, GFRA1, GGACT, GJC1, GLI1, GLI4, GNL3L, GPR63, GPRC5B, GRB14, GSPT2, GUCY1A2, GUCY1B1, H1-10, H2AC25, HACD2, HDAC4, HEATR3, HEBP2, HEG1, HELB, HES4, HIF1A-AS2, HINT1, HIVEP1, HOXB2, HOXB9, HPDL, HS3ST2, HSD17B1, HSD17B8 (PMID 29703138)
- HSPE1, IER5L, IFT25, IGF2BP2, IL15, INAFM1, ING1, IP6K3, IPO5P1, IRX4, ISCA2, ANOS1, KCNG1, KCTD16, KDM8, KDR, KIAA1614, KLF11, KLHL4, KLRC3, KMT2E-AS1, KMT5C, KPNA6, LASP1NB, LCN2, LHPP, LINC00513, LINC00863, LINC01806, LINC-PINT, LMBR1, LOXL1, LRRC37A3, LRRC66, LRRC69, LRRC75A, LTB, LUC7L2, MATN2, MBLAC1, MED30, MEGF10, MEX3D, MGARP, MIR4292, MIR503HG, MMP11, MMP28, MPC2, MRPL12, PWWP3B, COPS9, MYO7A, NAP1L3, NBPF10, NBPF11, NBPF25P, NDUFAF8, NDUFB3, NDUFS6, NEURL1B, NFIB, NFKBIL1, NME1, NOL7, NOL9, NOXA1, NPFF, NPPA-AS1, NPR3, NR1H3, NRL, OASL, OXCT2, P2RY1, P2RY11, P4HA1, PABPC4L, PALD1, PANX2, PBX4, PCDH18, PCDHGA9, PCLAF, PDCD4-AS1, PDE4D, PDE5A, PDE7A, PDGFRL, PDK1, PDLIM3, PELI1, PHACTR3, PIANP, PIPSL, PITPNA-AS1, PITRM1-AS1, PLBD1, PLCE1-AS1, PLEKHA2, PLSCR4, PMS2P4, PODNL1, PODXL, POFUT3, POMK, POMZP3, POU2F2, PPAN, PPM1H, PPP1R16B, PRCD, PRDM1, PRELID3A, PRKAR2A-AS1, PRLR, PRR34-AS1, PRR7, PRR7-AS1, PTRH1, PUS7L, RAET1K, RANBP1, RAPGEF4, RASSF3, RASSF9, RCOR2, RECK, REP15, RERG, RHOB, RIPPLY3, RNASET2, RNF144A, ROMO1, RPL27, RPL27A, RPL31, RPL35A, RPL36, RPL39, RPL41, RPLP2, RPP25, RPS12, RPS16, RPS18, RPS21, RPS24, RPS25 (PMID 29703138)
- RPS27, RUNX1T1, S100A11, SCEL, SCN1B, SCN5A, SDC2, SDR16C5, SEC14L1P1, SEMA4G, SEMA6D, SERPINA5, SERPINF1, SFTA1P, SGCE, SH3GL3, SEM1, SHISA3, SKA2, SLC16A10, SLC25A21, SLC31A2, SLC39A14, SLC4A4, SLC4A7, SLC60A2, SMIM26, SMIM3, SMIM43, SMURF2, SNORA55, SNORD58C, SNORD89, SNTB2, SPAG4, SPATA25, SPC25, SPIN2B, SPOCK3, SSPN, ST20-AS1, SULT1E1, SUMO3, SWINGN, SYCP2, SYTL1, TCEAL7, TIMM23, TLR5, TMED2-DT, TMEM139, TMEM223, TMEM234, TMEM64, TMEM70, TNFRSF11A, TNFSF9, TOMM7, TPM1, TPTE2P1, TRAPPC2B, TRIM9, TRMT9B, TSC22D3, TSPOAP1, TSTD3P, TTC39A, TXNIP, UCKL1-AS1, UGGT1, UGT8, USP27X-DT, USP2-AS1, VSNL1, VWA7, WASH7P, XYLB, ZBTB11-AS1, ZBTB18, ZBTB20, ZFHX3, ZFPM1, ZNF34, ZNF460, ZNF572, ZNF580, ZNF586, ZNF674-AS1, ZNF724, ZNF782, ZNF821, ZSCAN16-AS1 (PMID 29703138)
- ACKR3, ACP5, ADAMTS7, ADM, AFG3L1P, AGAP9, AHSA2P, ALCAM, AMZ1, ANK3, ANKRD36, ANKRD36B, APC, APP, AR, ARHGAP23, ARHGEF10, AS3MT, ASAP1-IT1, ASCL2, ASMTL-AS1, ATAD3B, ATP1A1, BACE1, BCAR1, BMS1, C3AR1, CAPN13, CARD6, CBFA2T2, CCL2, CCR6, CD86, CDK5RAP3, CEBPD, CFLAR, CIRBP, CLASP1, COL15A1, COL16A1, COL27A1, CROCCP2, CTSK, CXCL13, CYP2B6, MT-CYB, DENND3, DGKZ, DMTF1, DSC2, DSC3, DUOX2, EGR1, EHF, EIF2AK2, EPS15, ERBB2, FAM74A4, FASLG, FAT2, FHL2, FOSL2, FRMD4A, GABRE, GADD45G, GAS5, GAS6-AS1, GCLM, GLS, GNPTAB, GOLGA2P5, GPR155, GSDMB, GSG1, GUSBP14, HELZ2, HERC2P2, HIPK2, HK2, HMGA2-AS1, HMGB1, HNRNPU, HPGDS, HSCB, HSPG2, IFNE, IFNG, IGF1R, IGFBP2, IL2, IL25, ILDR1, ITGA6, ITGB6, ITPR2, JAG2, JUN, KCNQ5-IT1, LAMA5, LEPR, LFNG, LHCGR, LINC00504, LINC00999, LINC01000, LINC01004, LOX, LPIN3, MALAT1, MAN1A2, MCAM, MCM7, MICALL2, MIR4435-2HG, MMP14, MST1, MST1R, MUC4, MYO1C, NAIP, NAMPT, NBPF9, NCK2, NOTCH1, NPIPB5, NPLOC4, NR1I2, NR6A1, NRIP1, ODF2L, PARP1, PCNX4, PCSK9, PDE4DIPP2, PDXDC2P, PFN1P2, PHB1P19, PHF20L1, PHGDH, PILRB, POGZ, PRKCA, PTPN11, PTPRK, QKI, RABGAP1L, RNA18S5, RNA28S5, RNA5-8S5, RPS6KB1 (PMID 32891722)
- RRM2B, SCARB1, SCARNA13, SLC2A1, SLC35E4, SMCR6, SMG1, SND1-IT1, SREBF1, STEAP4, SUN1, SYT8, SZT2, TERC, TFAP2A, TGFBR2, THBS1, THUMPD3-AS1, TINAGL1, TK1, TNC, TIPE1, TNFRSF25, TRIM11, TRIP12, TRPC1, UCP3, UVSSA, VEGFA, WDR90, WNT10A, XIST, XRCC3, ZMYM2, ZMYND8, ZNF526, ZNF692 (PMID 32891722)
- ACTA1, ANGPTL4, ANKRD1, APTX, ARHGAP26, ARHGAP27P1, ARMC7, ARMCX5, ATG9B, AURKB, B4GALNT2, BAG5, BIRC5, C1QTNF6, C4orf33, C8orf88, CALML4, CBX1, CCDC124, CCDC51, CCDC77, CDKN3, CENATAC, CHCHD7, CHEK1, CHI3L2, CHKB-DT, CNN1, COL18A1, COMMD5, CREBZF, CWH43, CXCL11, CYBRD1, DEFB4B, DIABLO, DICER1-AS1, DNAJC10, DPP3, DPYSL2, DTYMK, DXO, EGFL7, ESRP1, ETFDH, ETS1, EVI5L, FAAP20, FBXL9P, FKBP2, FOXJ1, FRMD5, FSD1L, GABBR2, GALK2, GAREM1, GRTP1, GSTT1, H2AC7, HACL1, HCP5, HCST, HILPDA, IFI27, IFI44L, IGFL3, IRAK3, JDP2, KAZN, KDM6A, KLC4, KRT8, MAX, MDK, METTL23, MSRB3, MT1F, MYEOV, NAA80, NDUFA2, NFIL3, NOXO1, PAF1, PHETA1, PHYKPL, PIGX, PNPLA8, PRR5L, RAB18, RAB23, RAB29, RAB5IF, RAD17, RAPGEF3, RBM19, RHNO1, RIC8A, RNF146, RNF19A, RXRB, SENP1, SLC29A1, SLC39A9, SLCO3A1, SMIM1, SNHG29, SOCS2, SP140L, SPATS2L, SRA1, STAG3L1, STAU2, SURF2, TDRP, TEAD4, THAP7, THAP9-AS1, TMEM161A, TNFSF14, TSPAN4, TWF1, UBE2V1, UBL7, UBN1, UBR5-DT, USP8, VASH1-AS1, VPS29, ZBTB26, TSLIG1, ZCCHC7, ZNF254, ZNF317, ZNF321P, ZNF714, ZNG1E, ZWILCH (PMID 28655636)
- ADGRG2, AFAP1, AGR3, AHR, ANTXR1, ATP8B4, AVPI1, BASP1, BMP6, C5, CAST, CCDC68, CCL5, CDH1, CP, CPNE4, CPS1, CSGALNACT1, CXCL5, DEFB1, DENND5B, DKK1, DNAJC12, DNAJC3, DUSP1, DUSP5, EDARADD, EFEMP1, EPAS1, ETS2, EVA1C, FAT1, FBN2, FGB, FGG, FGL1, FST, GALNT4, GJA1, GJB2, GPR37, GPRC5A, H19, HAS2, HIVEP2, HLA-DMA, HLA-DMB, ID1, ID2, ID3, ID4, IGFBP3, IL6ST, INSL4, ISG20, JAG1, JUP, KCNJ2, KCNK3, KDM1B, KRT4, LBH, LGSN, LINC00173, MAP7, MUC5B, NCKAP5, NEDD9, NPTX1, NPY1R, NR4A1, NR4A2, NTRK3, NTS, OAS1, PDE3A, PEG10, PER2, PLA2G4A, PMEPA1, PPARGC1A, PRICKLE2, PTGER2, PTGER4, PTGS2, PTP4A1, RBFOX3, RFTN1, RGCC, RHOBTB1, RHOV, RNF128, S100P, SCARA5, SERPINI1, SGK1, SIK1, SLC12A2, SLC22A3, SLC45A4, SLC7A2, SLC7A7, SNAP25, SOX9, ST6GAL2, SUSD2, SYT1, TAF13, TENT5A, TM4SF20, TSPAN8, VGLL3, XBP1, ZSWIM6 (PMID 22178795)
- AARS1, ALAS1, ANAPC1, ANAPC5, ARPC5L, ATP5F1B, ATP5F1E, BAIAP2, CASP6, CD82, CDKN2C, CFD, CGN, CKS1B, COX5B, COX7C, CXCL16, CYB5R3, CYP51A1, DAPK3, DCK, DDB2, DDIT3, DUSP16, EBP, EDN1, EGFR, EGLN3, ENO1, ENO3, FBXO2, FDPS, FUT6, GAPDH, GOT1, HLA-C, HNMT, HSP90AA1, HSP90B1, HSPA8, HSPB1, IDI1, MC1R, MGLL, MIF, NDUFV1, NPL, NSDHL, OGT, PAK4, PAK6, PGAM2, PHPT1, PIDD1, PMS2, POLD1, POLR2G, POLR2L, POLR3D, PPP5C, PSMB3, PSMD12, PSMD3, PTTG1, PTTG2, RAB13, RAD51D, RFC3, RPA2, RPA3, RPL12, RPL13, RPL13A, RPL14, RPL21, RPL26, RPL29, RPL29P12, RPL34, RPL35, RPL35P1, RPL38, RPL7, RPLP1, RPS10, RPS13, RPS15A, RPS15AP17, RPS23, RPS26, RPS26P35, RPS3, RPS8, RPSA, SCIN, SOD1, ST8SIA1, TM7SF2, TRAF2, UBB, UBE2L3, UBE2S, UQCRH, UQCRHL (PMID 24769257)
- AKT3, ARL6IP1, CALM2, CCT2, CENPQ, CKS2, COX7B, CSE1L, DPM1, GADD45B, GSK3B, H1-3, H2AC4, H2BC10, H2BC17, H2BC3, H3C10, H3C7, H4C6, ITPA, MAD2L1, MED21, MRPL47, NT5C, NUDT2, PIK3C2A, PIK3C3, PLCB4, PNPT1, POLR1H, POLR2I, POLR2K, PPP1CB, RAC3, SELENOI, SRGN, TMSB4XP4, UBE2C (PMID 28412507)
- APCDD1, ARAP1, CALML3, CCDC3, CDHR1, CLEC2B, COL5A2, CXCL14, FBXO32, FBXW7, GAMT, GBP2, HCFC1R1, HS3ST6, IFI6, ISG15, KRT10, KRT15, MYCL, MYLK, NINJ1, NPNT, OLFML2A, PDK2, RSAD2, RTN4, SBF2-AS1, SELENOP, SHISA4, SPON2, TAGLN, TPPP3, TSPAN10, WNT3, WNT6 (PMID 28341207)
- AKAP17A, BET1, C19orf53, C1orf35, CSF1, OTULINL, FSTL1, HIF1A, LIX1L, LLPH, LUC7L, MELK, MIR1322, MIR3176, MIR4319, MIR4445, MIR4536-1, MIR802, MIR933, MTUS1, PER1, PLOD2, POLR1D, PPIL4, PPP2R3A, PRKCB, PRPF38B, RPL37, RSRC2, SUB1, U2AF2, UBA52 (PMID 27329587)
- ANGPT2, ATF2, ATF6, BLNK, BRAF, CACNA1A, CD22, CD47, CD58, CPM, DHRS7, FGFR2, FOXP1, GCLC, GNB3, GUCY1B1, IL33R, IL2RB, KAT6B, MAP3K20, MS4A1, PAK2, PPP3CB, PROS1, RAPGEF2, STK25, TLR10 (PMID 17987463)
- ADAMTS15, ADAMTS5, ATOH8, BDKRB1, BMP4, CLSTN2, DHRS3, DIO2, EPHA4, FN1, FRY, ITGB8, KIT, LYPD6B, NPPB, PDGFRB, PLAC8, RNF150, SERTAD4, SMAD6, SULF1, TACSTD2, TNFRSF11B, TNFSF10 (PMID 23085030)
- CACTIN, CNOT8, CSTB, DAD1, DICER1, FCGR1A, GADD45A, HPSE, HSPA4, KIF20B, MGST2, MPL, PRDX1, PSMA4, PTPRCAP, RABIF, RPS20, RPS27L, RPS28, SPP1, TIMM17A, UTP3 (PMID 15046786)
- BLM, EME1, EXO1, FEN1, HES1, MSH6, NEIL3, PCNA, POLD3, RAD51, RAD54L, RMI2, UNG (PMID 32911023)
- ATP6V1F, L1CAM, MED7, MIR188, MIR887, MMP3, PCSK1N, PLAC8L1, RDH5, ROS1, SPRY3, TXNDC16 (PMID 31520698)
- CCNB2, CCNE2, CDC25C, CDK1, CDK2, CDK4, MYC, PLK1, TFDP1, ZBTB17 (PMID 28366736)
- MIR10A, MIR10B, MIR1183, MIR137, MIR300, MIR501, MIR520A, MIR559, MIR648, MIR651 (PMID 26068961)
- AKR1C1, CSF2, IL23A, KRT33B, PNLIPRP3, SERPINB2, SPANXB1, TRIM63 (PMID 36786954)
- ATG4B, BRIX1, GRK3, H2BC8, NDC80, PRMT1, SMC4, TUBA4A (PMID 28326484)
- F8A1, FZD1, FZD4, MAP3K4, MAP3K5, PDGFB, PRICKLE1, TNFRSF1B (PMID 17450221)
- ABCB11, SLC10A1, SLC22A1, SLC22A7, SLCO1B3, SLCO2B1 (PMID 25803276)
- COL1A2, DAPK1, DAPK2, ELN, RRAGB, TGFB1 (PMID 30213068)
- H3C3, MMP13, NXPE2, OR1L4, OR2F2, TAS2R40 (PMID 27851901)
- AUTS2, GABRB3, NLGN3, NRXN1, SLC6A4 (PMID 27624276)
- CD44, COL4A1, COL7A1, EVPL, KRT1 (PMID 30716388)
- AIM2, NLRP12, NLRP6 (PMID 32922182)
- CAT, GSR, SIRT3 (PMID 27125970)
- CREB1, PPARG, PRKAA2 (PMID 34718062)
- DLG4, MAP2, TUBB3 (PMID 28153600)
- MIR98, MIRLET7C, MIRLET7D (PMID 26989813)
- BDNF, SYN1 (PMID 25816123)
- CBL, PLAU (PMID 22369193)
- GPX1, SOD2 (PMID 26856867)
- IL1A, TNF (PMID 24927667)
- MIR1228, MIR1306 (PMID 26867688)
- MIR146A, MIR222 (PMID 27104955)
- MIR210, MIR6515 (PMID 35798096)
- MIR532, MIR99B (PMID 30144390)
- MUC1, MUC16 (PMID 23722391)
- NANOG, POU5F1 (PMID 32745510)
- RELA, VCAM1 (PMID 30081072)
- ADRB2 (PMID 30986742)
- BCL2 (PMID 24139157)
- BRCA1 (PMID 22048643)
- CCNE1 (PMID 23454527)
- CLDN1 (PMID 31743964)
- COL1A1 (PMID 11216681)
- CTNNB1 (PMID 29913439)
- CXCL10 (PMID 16890758)
- CYP11A1 (PMID 29975000)
- CYP1B1 (PMID 19835593)
- EGLN1 (PMID 19683567)
- EZH2 (PMID 35303175)
- IL10 (PMID 29374380)
- MFN1 (PMID 37126650)
- MIR145 (PMID 34678319)
- MIR155 (PMID 28315615)
- MIR34A (PMID 28846189)
- MIRLET7G (PMID 30172002)
- NOS3 (PMID 34708887)
- OCLN (PMID 39189708)
- OGG1 (PMID 31883508)
- SCGB1A1 (PMID 23567252)
- SLC40A1 (PMID 25858758)
- THBD (PMID 29378354)
- TJP1 (PMID 28724416)
- TNFRSF1A (PMID 27995036)
- TP53 (PMID 26942697)
- VIM (PMID 33964422)

The compound results in increased expression of mRNA:
- A4GALT, ACER3, ACOT2, ACOX2, ACTN1, ACVR2B-AS1, ADAMTS2, ADAP1, ADCY10P1, ADGRF1, ADGRG3, AGBL2, GPAT3, AHNAK2, AIFM3, AK7, AKAP12, AKR1C2, ALX1, AOPEP, AP4B1, APBB3, APTR, ARHGEF6, ARRDC3, ARTN, ATOH8, BACE1-AS, BAHCC1, BANP, BATF2, BCL2A1, BCL9L, BMF, C10orf143, C12orf75, C15orf61, C15orf62, C1QTNF2, C8orf48, CAPS, CASP9, CBR3-AS1, CCDC107, CCDC149, CCDC157, CCDC71L, CCDC74A, CCNB3, CCNI2, CCT6B, CD1D, CD27-AS1, CDC42EP2, CDH6, CDK10, CDK11A, CDK11B, CDKN2B-AS1, CDPF1, TMEM121B, CEP19, CERNA1, CHD9, CHURC1, CLDN1, CLMN, CLMP, COL5A3, COL8A1, COX8A, CRADD, CRSP8P, CRX, CSF3, CSMD3, CSRNP1, CTSL, CYGB, CYP24A1, DAPP1, DHRS3, DIO2, DLGAP1-AS1, DNAJC22, DNLZ, DOC2A, DPF1, DPH1, DRC10, DUSP5P1, DYSF, E2F7, EHBP1L1, EIF2S2, ELMO3, EML3, ENDOV, ENHO, ENPP1, ENTPD2, EP400P1, EPGN, EVA1A, EVI2B, FAM131B, FAM131C, FAM156A, FAM167A, FAM171A1, FAM184A, FAM24B, FASN, FBLIM1, FBXO27, FCMR, FERMT3, FGFBP3, FTH1, FTL, FTX, FUOM, GATA6, GBA2, GBP2, GCLC, GCLM, GCOM1, GDA, GDPGP1, GHR, GLYATL2, GOLGA8N, GPR135, GPSM2, GPX7, GRAMD1B, GRIA4, H1-10-AS1, HCG4, HDAC11, HELB, HES1, HESX1, HIPK2, HLA-DPB1, HMSD, HPCAL1, HSPA6, HVCN1 (PMID 29703138)
- IFNE, IGFBP1, IGFBP3, IGFBP4, IL15, IL1R1, IMPDH1, INSYN2B, ITGA11, JAK3, JARID2, JHY, JUP, KHDC1, KIAA1549, KIF18B, KTN1-AS1, L3MBTL1, LCAT, LGALS3BP, LIFR-AS1, LIMA1, LINC00673, LINC00886, LINC01089, LINC01106, LINC01138, LINC01270, LINC01590, LINC01876, LINC02256, LIPT2, LOX, LRAT, LRRC39, LRRC46, LRRC66, LSMEM1, LYG1, LYNX1, MALINC1, MAN2B2, MAP7D2, MAPK12, ME1, MED24, MGLL, MICALL2, MIR4720, MKRN2OS, MLXIPL, MOB2, MORF4L2-AS1, MORN1, MRPL50, MTHFD2, MYH15, NAA80, NDRG1, NDUFA1, NDUFA7, NDUFAF1, NECTIN4, NENF, NES, NEURL1, NFKBIE, NGEF, NKD1, NLGN4Y, NMRAL2P, NOL8, NPHP3, NR3C2, NR4A3, NRG1, NRIP1, NRP1, NTF4, NXPH4, NYNRIN, OLAH, OLFML2A, PA2G4P4, PAN3-AS1, PAPPA2, PARVB, PCDHGA9, PCSK6, PEDS1, PFKFB4, PIH1D2, PIKFYVE, PIN4, PITRM1-AS1, PLEKHF1, POLN, POLR2L, PPIL6, PPP1R15A, PRR5, PRSS22, PSD4, PSPH, RALGAPA1, RAPGEF3, RAVER1, RBM48, RBPMS2, RCAN2, RELB, RHEBL1, RIBC2, RNASE7, ROR1, RPS2P32, RUNX2, RUNX3, RWDD2B, SCARB1, SCG5, SCLT1, SEC14L1P1, SEC22A, SEMA3F, SEMA5A, SERPINB4, SERPINE1, SERTAD2, SESN2, SH3GL1P1, SHISAL1, SLC10A3, SLC10A5, SLC16A14, SLC16A6, SLC22A4, SLC25A45, SLC37A2, SLC39A13, SLC3A2, SLC4A8, SLC8B1, SLFN12L, SNORA9, SNORD101, SNORD110, SNORD116-21, SNORD1C, SNORD23 (PMID 29703138)
- SNORD27, SNORD28, SNORD30, SNORD47, SNORD5, SNORD56, SNORD79, SNORD83B, SOCS2, SORCS2, SOX12, SOX17, SPEF2, SPOCD1, SPRY2, SPRYD3, SPTSSB, SSH1, STARD5, STK4-DT, STXBP5-AS1, SUGT1P1, SUN2, SUPT3H, SYT15, TARS3, THBS2, TMCC1-DT, TMED2-DT, TMEM217, TMEM53, TMEM8B, CNOT12, TP53I11, TSNAXIP1, TSPAN10, TSPYL3, TYMSOS, UBL7-DT, UGT3A2, ULK4, VASH1, VAT1, WASHC1, WEE2-AS1, WIPF3, ZCWPW2, ZFP1, ZFTA, ZMYND10, ZMYND15, ZNF121, ZNF141, ZNF160, ZNF195, ZNF224, ZNF277, ZNF286B, ZNF33A, ZNF33B, ZNF470, ZNF525, ZNF546, ZNF582-DT, ZNF595, ZNF596, ZNF711, ZNF771, ZNF785, ZNF788P, ZNF793-AS1, ZNF829, ZNF845, ZNF853, ZNG1A, ZSCAN18, ZSCAN26 (PMID 29703138)
- ABCB10, ABCC3, ABCC5, ABCD3, ADCY6, ADSS2, AK2, AKR1B10, AKR1C4, ALAD, ALS2, ARPC2, ATIC, B4GALT3, BCL2, BDNF, BIRC3, BMP2, BUB1, C1QB, C2, CAPN1, CASP10, CCNG2, CD59, CHEK2, CHKB, CMAS, CMPK1, COX15, CREB1, CXCL5, CYP2B6, DET1, DIAPH1, DUSP6, ERCC4, ERCC5, ETNK1, ETS1, FANCL, FECH, FGF2, FLCN, FZD8, GALNT1, GALNT11, GGCX, GGPS1, GLA, GNA12, GPAM, GSN, GSTO1, GTF2H3, HERC2, HERC4, IL10RB, IL3RA, INHBE, ITGA1, ITGA2, KRAS, LCLAT1, LDHAL6A, LYPLA1, MAGI3, MAOB, MAP3K5, MAPK6, MGRN1, MLH1, MPDZ, NBN, NDUFA12, NDUFA9, NDUFS2, NFKB2, NRAS, NT5E, ORC5, PAK2, PARD6B, PDE9A, PFAS, PMAIP1, PNPT1, POLR1B, POLR3H, POMP, PPID, PRKCA, PSMC4, RFXAP, RPS12, RPS21, RPS27A, RPS27AP5, RPS6, SESN1, SSH2, SYVN1, TAB2, TNFRSF10B, TNFRSF21, TNFSF12, TOP3A, TPM3, TRADD, TRMT11, TUBB3, UBE2J2, UBE3A, UBE3C, UPRT, XCR1 (PMID 24769257)
- ACP3, AGFG2, AKR1B1, APLN, APOBEC3B, BID, BMP6, BTBD3, C1QTNF1, CCN2, CD274, CD58, CHST4, CITED2, CXCL6, DLEU1, DSCR10, DUSP16, DUSP5, EBI3, ECH1, ESR1, FAM25A, FCF1, FPR1, FUT7, GCH1, GSPT1, HACD2, HBEGF, HNRNPH2, HPGD, HSD17B7, HSPA8, IDO1, IFIT3, IGFL1, IL17C, IL18, IL33R, IL36A, ISLR, ITGAM, KCNH2, KDELR3, KLF2, KYNU, LBH, LDHA, LEP, MAEA, MAPKAP1, MGP, MMP7, MPC1, MYL6, NANOS1, NFKBIB, NMT2, OAS1, OCA2, PATE3, PCBP2, PHB1, PHLDB2, PLAA, PLD5, PLIN2, PSMB9, PTGS1, PTX3, PXMP2, RAB32, RASD1, RGS20, RHOA, RNASE4, S100A7A, SAMD9, SAT1, SLC13A5, SNRK, SOAT1, ST13, STAC, SVIL, TFRC, TM4SF1, TMEM40, TNFSF10, TNNC1, TPD52L2, TPT1, TRIM63, WTAP, NOAZFP (PMID 32891722)
- ACAT2, AGAP3, AIG1, ANXA7, BORCS8, C1orf122, C1orf54, CAB39, CCDC25, CCDC90B, CCNJ, CDC14B, CLCA4, COQ6, CXCL13, CYP4F12, CYTOR, DESI2, DNAAF11, DNAJC19, DNAJC7, ENOX2, ERICH5, EXOSC2, FAM110A, GALNT14, GMNN, GNPDA2, GPX8, GTPBP8, HAUS4, HDHD3, HSD17B4, IFT122, IFT27, IFTAP, ITPRID2, JADE3, KAT7, LASP1, LINC00680, LINC01816, LY6K, LYPLAL1, LYSMD2, MAN2C1, MIS12, MPG, NBL1, NLRP2, NPEPL1, PANX2, PAXIP1-AS2, PCDHA4, PIGA, POLR2F, PRKAR1B, PRMT9, RAB17, RAB37, RAP1B, RNF214, SBSN, SCAF8, SCNN1A, SCNN1D, SEPTIN5, SETD7, SLC35A1, SLC50A1, SLIRP, SMAP2, SNRPD2, SPAST, SRP19, SSR1, TMEM25, TMEM278, TMEM98, TOM1L2, TRAPPC3, TRAPPC9, TRMT10B, TSEN15, TSFM, TXLNGY, UBE2F, VCF2, WDCP, ZNF221, ZNF23, ZNF337-AS1, ZNF484, ZNF529-AS1 (PMID 28655636)
- ALOX12B, ALOX15B, AQP9, ATP12A, BPIFC, CNFN, CRCT1, CRISPLD2, CST6, CYB5R2, CYP4F22, CYSRT1, DHRS9, EIF4G1, EIF6, FLG, G0S2, GDPD3, GJB6, GSDMA, HSD17B2, IL1R2, IL1RN, IL36RN, IRAK2, IVL, KLK10, KRT23, LCE3D, LCE3E, LCN2, LYPD5, MMP10, NAV3, PGLYRP4, PI3, PLA2G4D, PLA2G4E, PNLIPRP3, PRR9, PTGR1, QPCT, RCC2, RDH12, RHCG, S100A12, S100A7, S100A8, S100A9, SAA2, SDR9C7, SERPINB1, SERPINB7, SLC5A1, SLCO4A1, SLPI, SPINK5, SPRR2A, SPRR2D, SPRR2E, SPRR2G, SPRR3, SPRR4, TGM3, TMEM45B, TMPRSS4, TNFAIP2, TNIP1, TXNRD1, UGT1A7, WFDC12, XDH (PMID 28341207)
- ABCA1, ACOT4, AHRR, AQP3, CASTOR1, CAVIN2, CCN5, CDRT15L2, EREG, FAM221A, FRMD4A, GAD1, GAGE1, GDF15, GPR32, GREM1, IRF2BPL, JUN, KCTD1, MCCC1, MEGF6, MN1, MT1F, MT1X, MT2A, NCCRP1, NKD2, NPAS2, PADI3, PLA2G10, PLAC8, PLBD1, POGLUT3, PROC, RAP1GAP, RGS17, SHISA2, SIM2, SIPA1L2, SLC10A4, SLC2A1, SMIM11, STAT1, STAT4, STK32B, TGFB1I1, TLE4, TLR3, TMEM156, TPRA1, TTC39A, TUBB2B, UBASH3B, VIPR1, ZNF836, ZNF883 (PMID 22178795)
- ADCY3, ADRB2, AKT1, AKT2, ARRB2, B4GALT5, BCL2L1, C3, CCNI, CHD4, DGKA, DGKZ, DVL2, ERBB2, FGFR1, GNAI2, GNG4, GPX5, IGHD2-21, ITPR3, KDELR1, NPIPB11, NPIPB3, NPIPB5, PIK3R2, PIP5K1C, PLCB3, PLCD3, PLCG1, PLD2, PLD3, POLR2A, PORCN, PPP2R5B, RAC2, RELA, SECTM1, SELENON, SF3B3, SLC43A3, SLC7A5, STAT3, WASF2 (PMID 28412507)
- ACVR1B, CAMK2B, CCL2, CXCL1, CXCL3, DKK2, DUSP4, EGR1, EGR3, F2RL2, F3, FOS, FOSB, FOSL1, HGF, HMOX1, IL4R, JUNB, KDR, KITLG, LIF, LRP5, MAFF, MAFG, MAP3K8, NFE2L2, NFKBIA, PIK3R1, PLA2G4A, RPS6KA5, TNFRSF11A, TSLP (PMID 17450221)
- ATF3, COPE, CYP1B1, DNAJB5, EFTUD2, FCN3, FSD1, IER3, IL1B, MARCKSL1, MBD3, NMI, NT5DC2, PABPC4, PHLDA2, PRMT1, PSMD8, SLC35C1, SNRPB, THBD, TIPARP, TMEM130, TNFRSF1B (PMID 15046786)
- BAX, CCR5, CD74, CSF2RA, DUSP1, FGF13, GSTM4, HDAC7, HSPA1L, ICOSLG, MRAS, NMNAT1, PDGFRA, PPARA, PRDX1, QPRT, RASGRP2, SIGLEC1, SRF, TNFAIP6, TOLLIP, VEGFA (PMID 17987463)
- AKR1C3, CCND1, DDIT3, ENPP2, ETV5, GPNMB, HMGCS1, IL24, INSIG1, LURAP1L, PIR, PPARG, RAB27B, RRAGD, SCD, SERPINB2, SRXN1, STC2, TM4SF19, TRIM16L (PMID 23085030)
- ATF4, CCL20, DUOX1, DUOX2, F2RL1, GADD45A, GADD45B, IL36G, IRF1, KLF5, PDCD5, PLAU, PLAUR, SLC19A2, SLC2A3, SLC7A11, SOD2, TFAP2A, TGIF1, UGCG (PMID 21703343)
- ATG4C, HNRNPD, MANBAL, MCM7, MIR200A, MIR4497, NEMP2, PKNOX1, RTN3, SEMA3B, SLC29A2, TCF7L2 (PMID 31520698)
- MIR1469, MIR204, MIR3201, MIR3611, MIR3940, MIR4449, MIR4516, MIR4732, MIR4750, MIR4778, MIR652, MIR675 (PMID 27329587)
- ALDH1A3, APOLD1, BCL3, CEBPD, COL1A1, COL1A2, CXCL2, SELE, SLC7A2, SOCS3, TNFAIP3 (PMID 21652769)
- CD44, CDH2, ITGAV, ITGB1, ITGB3, POU5F1, SNAI1, SOX2, VIM, ZEB1, ZEB2 (PMID 28846189)
- APOL4, BANK1, CBS, CYP46A1, LGALS12, LRRC4C, SEMA6D, SULT1B1, TBC1D3C, TCHHL1 (PMID 36786954)
- MIR155, MIR299, MIR31, MIR3613, MIR376B, MIR376C, MIR3917, MIR4485, MIR585, MIR98 (PMID 30144390)
- CD8A, MDH1, MDH2, MRPS18B, PFDN5, PTPRC, SOD1, UGT1A1 (PMID 31883508)
- F2R, NOS2, NOS3, UBR1, UBR2, USP10 (PMID 22369193)
- IFNG, IL2, IL4, IL5, IL6, TNF (PMID 10075860)
- CASP1, CD40, CD40LG, IKBKB, NLRP3 (PMID 34678319)
- CASP12, CASP8, ERN1, HSPA5, MAPK14 (PMID 34813867)
- CFHR3, DCAF4L1, MT1A, OR4D11, OR5B3 (PMID 27851901)
- GPX1, KRT6B, MT1B, MT1E, MT1M (PMID 28326484)
- NFATC1, PPP3CA, PPP3R1, RCAN1, TRPC3 (PMID 30806761)
- BLM, EXO1, NEIL3, RFC2 (PMID 32911023)
- CCDC144CP, LASP1NB, STK31, SYNE3 (PMID 28366736)
- MIR125A, MIR28, MIR302C, MIRLET7G (PMID 24515752)
- MYD88, TLR2, TLR4, TRAF6 (PMID 39189708)
- ADAM33, DPP10, ORMDL3 (PMID 29753051)
- CYP2E1, GSTM3, GSTP1 (PMID 18952161)
- DNM1L, MFN2, TWIST1 (PMID 37126650)
- GRIN1, MECP2, RELN (PMID 27624276)
- AKR1C1, ALDH3A1 (PMID 19410595)
- ATG5, BECN1 (PMID 23685237)
- CD83, IL23A (PMID 28463086)
- CDKN1B, TP53 (PMID 23454527)
- CDKN2A, MGMT (PMID 29860068)
- CEBPB, CRP (PMID 16263508)
- CLDN7, TJP1 (PMID 31743964)
- CYP1A1, NQO1 (PMID 12730081)
- IL33, MMP3 (PMID 30213068)
- JAG1, TNFSF4 (PMID 20974985)
- MIR20A, PTEN (PMID 27104955)
- MMP1, NOX4 (PMID 17449795)
- MMP2, MMP9 (PMID 26179980)
- MUC1, MUC16 (PMID 23722391)
- UBQLN1, UBQLN2 (PMID 28315615)
- ABCG2 (PMID 25803276)
- AREG (PMID 21879948)
- ARG2 (PMID 26989813)
- CASP3 (PMID 24139157)
- CAV1 (PMID 30481584)
- CCL11 (PMID 12576300)
- CDK2 (PMID 28384515)
- CDKN1A (PMID 19329556)
- CSF2 (PMID 10645887)
- CXCL8 (PMID 10202011)
- FGF9 (PMID 20464547)
- HIF1A (PMID 19683567)
- HMOX2 (PMID 30081072)
- ICAM1 (PMID 10792388)
- IL10 (PMID 18406506)
- IL13 (PMID 27246665)
- IL1A (PMID 15613243)
- JAK2 (PMID 34081793)
- MIR222 (PMID 27460212)
- MIR375 (PMID 23455502)
- MIR638 (PMID 22048643)
- MT1G (PMID 30716388)
- MUC4 (PMID 28049186)
- MUC5AC (PMID 19372248)
- NLRC4 (PMID 32922182)
- NOX1 (PMID 34708887)
- OSGIN1 (PMID 20307321)
- POSTN (PMID 35335934)
- PRDX2 (PMID 33206642)
- PTGS2 (PMID 14966191)
- RCC2-AS1 (PMID 29913439)
- SFTPA1 (PMID 23567252)
- SQSTM1 (PMID 29781141)
- TET1 (PMID 28153600)
- TGFA (PMID 24555532)
- TGFB1 (PMID 15744755)
- TP53 (PMID 16946128)
- VCAM1 (PMID 30447258)

The compound results in increased expression of protein:
- AP2M1, ARFGAP1, ATP5F1E, CAP2, CAPRIN1, CD63, CHMP1A, COPA, CPNE3, CSNK2A2, DDAH1, DDX17, DDX3X, DDX5, EFTUD2, EIF1, EMC1, TIMCC, FHOD1, GRSF1, HDLBP, HINT1, HMOX2, HNRNPUL2, HSDL2, HSPA6, IGF2BP1, KIF11, KIF2C, LPCAT1, LYAR, MBNL1, MRPL9, MRPS22, MRPS34, MTHFD2, MYO5A, NDUFV2, NNMT, NPC1, NSDHL, PABPN1, PCK2, PDLIM1, PGP, PLEC, PRRC1, PTRH2, RAB10, RANGAP1, RPIA, RPL10, RPL10A, RPL12, RPL13A, RPL14, RPL15, RPL21, RPL23A, RPL29, RPL32, RPL36, RPL37, RPL4, RPL5, RPL6, RPL7, RPL7A, RPL8, RPL9, RPLP2, RPS12, RPS15A, RPS17, RPS18, RPS19, RPS20, RPS21, RPS23, RPS24, RPS5, RPS6, SAFB, SCFD1, SCRIB, SDCBP, SEC63, SF3B4, SKIC8, SLC4A7, SLIRP, SMARCC1, SNRPD1, SNRPD3, SPR, SRSF11, SRSF6, STX8, TRIM25, TRMT5, TSPAN14, TUBA1C, TUBA4A, TUBB2B, WDHD1, ZNF622 (PMID 37278136)
- ANXA6, ATF4, CCT6A, DDX39B, DNAJC7, EEF2, EIF5, LMNA, LMNB2, PHGDH, PRPF4, RUVBL2, UGDH (PMID 17922515)
- ANXA2, KLHL13, KRT1, KRT17, KRT18, KRT8, MYO18B, TPI1, VIM (PMID 21491466)
- CD44, CDH2, POU5F1, SNAI1, SOX2, ZEB1, ZEB2 (PMID 28846189)
- BID, CAPN1, CAPN2, CASP3, HSPA5 (PMID 19675143)
- CD40, CD80, CD83, CD86, MRC1 (PMID 17630318)
- ACTG1, CLDN1, PKM, SAE1 (PMID 20658469)
- BCL2, CCND1, RB1, TP53 (PMID 20850422)
- CASP12, CASP8, DDIT3, TNFRSF10B (PMID 34813867)
- CCL3, CCL5, CCL7, RNASE3 (PMID 11027454)
- MIF, NFKB1, PLAUR, PTX3 (PMID 27295300)
- MMP13, MMP2, MMP8, MMP9 (PMID 31252129)
- MYD88, TLR2, TLR4, TRAF6 (PMID 39189708)
- CASP1, NLRP3, PYCARD (PMID 32996690)
- FN1, TGFB1, TNC (PMID 31474744)
- MMP1, S100A7, S100A8 (PMID 28341207)
- NBR1, SNCA, SQSTM1 (PMID 25498254)
- PECAM1, SELE, SELP (PMID 29244817)
- ACSL4, NCOA4 (PMID 36700298)
- ADAM33, TSLP (PMID 29753051)
- ANXA5, BAX (PMID 30986742)
- BCL2L11, KIP1 (PMID 38848825)
- CCL18, IL13 (PMID 16890758)
- CDKN2A, GLB1 (PMID 33159583)
- CSF2, TNF (PMID 19482827)
- DNM1L, TWIST1 (PMID 37126650)
- IL18, NOX1 (PMID 34708887)
- IL1A, MMP3 (PMID 30716388)
- MAP1LC3B, RELA (PMID 28867211)
- RIPK1, RIPK3 (PMID 35247514)
- SERPINE1, VWF (PMID 29378354)
- SREBF1, SREBF2 (PMID 34426376)
- UBQLN1, UBQLN2 (PMID 28315615)
- ABCB1 (PMID 38710373)
- ABCG2 (PMID 25803276)
- APAF1 (PMID 32985769)
- ATG5 (PMID 29781141)
- BECN1 (PMID 35872226)
- CCL11 (PMID 12576300)
- CCR7 (PMID 28463086)
- CDKN1A (PMID 19329556)
- CRP (PMID 16263508)
- CSF3 (PMID 32891722)
- CXCL8 (PMID 16076765)
- CYP1A1 (PMID 26507108)
- CYP1B1 (PMID 22178795)
- DNMT3B (PMID 26942697)
- EGR1 (PMID 29787794)
- F3 (PMID 17450221)
- FGF9 (PMID 20464547)
- FIS1 (PMID 31273799)
- HIF1A (PMID 37563788)
- HMOX1 (PMID 17655762)
- ICAM1 (PMID 10792388)
- IL10 (PMID 28669936)
- IL1B (PMID 11737050)
- IL4 (PMID 8765825)
- IL6 (PMID 14963900)
- IL9 (PMID 39259283)
- KLF5 (PMID 33090513)
- MUC4 (PMID 28049186)
- MUC5AC (PMID 22209256)
- NFE2L2 (PMID 28400208)
- NLRP1 (PMID 32922182)
- NOX4 (PMID 24224404)
- PTGS2 (PMID 17395887)
- RCC2 (PMID 29913439)
- SERPINB2 (PMID 29987410)
- STC2 (PMID 39393465)
- TP53 (PMID 16946128)
- VCAM1 (PMID 21842833)

The compound affects the expression of mRNA:
- ADM, ADRM1, AKAP17A, AKR1C3, ATF4, ATP2A2, B4GALT5, BAG3, BCAP31, BCL2L13, BCL6, BNIP3, C5orf15, CASP4, CCN1, CCT2, CCT7, CD2BP2, CD44, CDKN1A, CEBPB, CLU, COL4A1, CSRNP1, CTSB, CWC27, CXCL1, CXCL8, CYP51A1, DAGLB, DAP3, DAPK3, DCTN6, DDIT3, DEDD2, DFFA, DLC1, DNAJA1, DNAJA2, DNAJA4, DNAJB1, DNAJB11, DNAJB2, DNAJB4, DNAJB9, DNAJC7, DUSP1, ERBIN, ERP29, ERP44, FAF1, FCGRT, FERMT2, FKBP4, FLRT2, FN1, FTH1, GADD45A, GADD45B, GNE, HERPUD1, HLA-C, HMOX1, HPSE, HSP90AA1, HSP90AB1, HSPA1A, HSPA1B, HSPA4L, HSPA8, HSPB1, HSPD1, HSPE1, IER3, IFITM3, IL11, INHBA, ITGB3BP, LAMA5, LOXL2, LTA4H, LY96, MFGE8, MGST1, MICA, MICB, MIF, MKLN1, NDUFA13, NFIL3, NFKB1, NFKBIZ, NQO1, OSBP, PCDH1, PDLIM1, PFDN6, PMAIP1, PPP1R15A, PSMB2, PSMB3, PSMB4, PSMB6, PSMB7, PSMD14, PTGR1, PXDN, RAC1, RHOA, RND3, RTN4, SELENOS, SH3GLB1, SIL1, SIRPA, SOD1, SPHK1, SQSTM1, TAX1BP1, TCP1, TNFRSF10B, TP53BP2, TPP1, TPST1, TRIB3, TSC22D3, TSG101, UBAP1, UBE2L3, UBR4, ULBP2, UPF2, USP1, USP14, USP22, USPL1, XBP1, YARS1 (PMID 17655762)
- ATP2B2, CALR, CHRNA4, CHRNB1, CHRND, EIF2B2, EIF2B4, EP300, FGFR1, FGFR3, FGFR4, GATA4, GNAI2, GNAO1, GNG13, HDAC8, MAP3K4, MEF2A, MEF2C, MYL2, MYL6, PDIA3, PIK3R3, PLCB2, SMAD4, TNNT1, TPM2, TRDN (PMID 30806761)
- ABL2, ADAMTS7, ALPK1, ATP1B1, CHAF1B, DPF3, ELAPOR1, FOXO1, HK2, ITGB4, KIAA1549L, LMCD1, LRRK2, MAP1A, MAP1LC3A, MTCL1, OBSCN, PLOD2, PRKN, RAB33A, REP15, RFWD3, SNRPB, SNRPD1, TMEM150C, U2AF1, ZC3H12A (PMID 30213068)
- ADAMTS15, AGPAT4-IT1, CACNG6, CCL5, CGREF1, CYP1B1, DRC2, EPGN, FOXC2, KLHDC9, LHX1, LINC00938, MIR4664, NFE2L2, NPM2, NPTX1, NRROS, NWD1, PHLDA1, SHISA2, SNORA66, ZNF695 (PMID 29703138)
- CASP7, CYP1A1, FAS, GSTA4, ICAM1, SELE (PMID 30081072)
- CCNB1, CDK1, TP53 (PMID 28384515)
- HEXIM2, HSD11B1L (PMID 28655636)
- ITGAX, LYZ (PMID 31883508)
- NLRP1, NLRP3 (PMID 32922182)
- HAMP (PMID 25858758)
- IL6 (PMID 19410595)
- MIR21 (PMID 27104955)
- PTGS2 (PMID 21652769)
- VCAM1 (PMID 20307321)

The compound results in decreased expression of protein:
- ACP1, AHNAK2, ANP32A, ANXA6, ARF1, ARF4, ARL1, ATOX1, ATP5IF1, ATP5MF, ATP5MG, BID, BKGD, BPNT2, C1QBP, CALM3, CAV1, CBX3, CDV3, CISD1, CMBL, CSRP1, CTSB, DDX20, DEK, DNMBP, EEF1A2, EIF3M, EIF5A, ETF1, EXOSC7, FAM162A, FHL1, GALE, GHITM, GMFB, GRWD1, HIBCH, HLTF, HMGCS1, HPCAL1, HSPA14, HSPB1, IMPDH2, IPO9, KIF4A, LMNA, LSM2, MYCBP, MYL12A, NACA, NDRG1, NDUFAB1, NIF3L1, NME1, NUCKS1, NUDT5, NUP155, PALM2AKAP2, PARP1, PBDC1, PGAM1, PPP2CA, PRDX2, PSIP1, PTGFRN, PTMA, PUM1, QRICH1, RAB6A, RANBP3, RBM25, RFC4, RPL36AL, RPLP0, RPS7, RTN1, S100A13, S100A6, SCCPDH, SDF2L1, SKP1, SLC38A1, SRSF7, SRSF9, TFAM, TIMM44, TM4SF1, TMED10, TMEM33, TMSB10, TPI1, TPM1, TUBB, TYMS, UBXN1, WDR11, WDR77, ZRANB2 (PMID 37278136)
- ACO1, AHCY, ANXA1, CCT3, DICER1, EEF2, EZR, FLNA, GMPS, GRIA3, GSTO1, MCM7, PPP1CA, PPP5C, SEC23A, TRAP1, TXNRD1, VCL, XRCC5 (PMID 20658469)
- CCL11, CCL2, CCL3, CCL4, CCL5, CSF2, IL15, IL17A, IL1RN, IL4, VEGFA (PMID 28189646)
- CCND1, CCNE1, CDK2, CDK4, MCL1 (PMID 38848825)
- CLDN1, DSC1, IL36G, KRT10 (PMID 28341207)
- DLG4, NLGN3, NRXN1, SYN1 (PMID 27624276)
- AGBL5, ATF7IP2, KRT7 (PMID 21491466)
- IFNG, IL2, IL2RA (PMID 25498254)
- MKI67, NANOG, POU5F1 (PMID 32745510)
- MUC1, MUC16, MUC4 (PMID 35247514)
- ADRB2, BCL2 (PMID 30986742)
- CDH5, CLDN5 (PMID 33159583)
- CTTN, DYNC1I2 (PMID 17922515)
- DNMT1, TP53 (PMID 26942697)
- GPX4, SLC7A11 (PMID 36700298)
- PPARG, PTGS2 (PMID 29975000)
- TLR2, TLR4 (PMID 17630318)
- CASP9 (PMID 19675143)
- CDH1 (PMID 28846189)
- CREB1 (PMID 34718062)
- CXCL10 (PMID 16890758)
- CXCL8 (PMID 20803486)
- CYP1B1 (PMID 19835593)
- HMOX1 (PMID 25983017)
- IL10 (PMID 34708887)
- LORICRIN (PMID 30716388)
- MFN1 (PMID 37126650)
- MFN2 (PMID 31273799)
- NFE2L2 (PMID 34426376)
- OCLN (PMID 28724416)
- RAD51 (PMID 32911023)
- SOD1 (PMID 18629312)
- SQSTM1 (PMID 28867211)
- TGFB1 (PMID 30213068)
- TJP1 (PMID 20576493)

The compound analog results in decreased expression of mRNA:
- MIR100, MIR1207, MIR1225, MIR1237, MIR1246, MIR1249, MIR1268A, MIR127, MIR1290, MIR132, MIR1539, MIR182, MIR1825, MIR224, MIR29B1, MIR34B, MIR3663, MIR3665, MIR3675, MIR376C, MIR377, MIR381, MIR4271, MIR4281, MIR4310, MIR487B, MIR574, MIR630, MIR638, MIR664A, MIR744, MIR766, MIR933, MIR99A (PMID 26791009)
- ALDH2, ANXA4, CALU, CTSD, EEF1D, PHB1, UCHL1, UQCRC1, VIM (PMID 23943255)
- CXCL8, TNF (PMID 10919993)
- CYP3A5, NR1I2 (PMID 20026096)
- CCL2 (PMID 10359894)
- F8A1 (PMID 17450221)

The compound analog results in increased expression of mRNA:
- MIR10A, MIR1225, MIR1228, MIR1237, MIR1238, MIR1275, MIR1305, MIR16-2, MIR18A, MIR18B, MIR193B, MIR210, MIR24-1, MIR3152, MIR33B, MIR3659, MIR381, MIR545, MIR582, MIR636, MIR654, MIR93, MIR933, MIR939 (PMID 26791009)
- CRP, IL6, PTGS2, TNF (PMID 16263508)
- CCL5, CXCL8 (PMID 10359894)
- CYP1A1, CYP1B1 (PMID 12396873)
- EGFR, FAS (PMID 24910982)
- F3, HMOX1 (PMID 17450221)
- HLA-DRA (PMID 20026096)
- HRH1 (PMID 10051702)
- NQO1 (PMID 12730081)
- NUCB1 (PMID 23943255)
- TIPARP (PMID 24472612)

The compound results in increased methylation of gene:
- APC, CHRNB1, CNN3, CPLANE1, ELL3, ETNK2, GNAI3, GNAS-AS1, INPP5A, LMNA, LMO2, LY6G6C, NOBOX, NUP160, PDS5B, PLAC8, PLEKHA1, PLOD3, PREX1, RPAP3, TEX9, XKR8, ZDHHC18 (PMID 30081103)
- ADRB2, DAB1, FAM110D, KIR2DL3, SCN4A, TPH2, ZFY (PMID 30986742)
- FAM13A, H19, MARCHF11, P4HA2, RACK1, SNORD96A, SRPRB (PMID 31148503)

The compound results in increased secretion of protein:
- AREG, TGFA (PMID 22820758)
- CCL2, IL10 (PMID 17618502)
- CRP, HSPA1A (PMID 19675143)
- CXCL8, IL1B (PMID 15744755)
- EREG, IL24 (PMID 29703138)
- IL13, IL5 (PMID 32725971)
- IL18, VEGFA (PMID 17630318)
- IL6, TGFB1 (PMID 11216681)
- AR (PMID 24555532)
- CSF2 (PMID 10645887)

Compound: Particulate Matter (MeSH D052638)
